dGDP (cpd00295) in ModelSEED biochemistry

formula C10H12N5O10P2, charge -3, mass 425.0; SMILES Nc1nc2c(ncn2[C@H]2C[C@H](O)[C@@H](COP(=O)([O-])OP(=O)([O-])[O-])O2)c(=O)[nH]1; InChIKey CIKGWCTVFSRMJU-KVQBGUIXSA-K

Synonyms: 2'-Deoxyguanosine 5'-diphosphate; 2'-deoxyguanosine 5'-diphosphate; 2'-deoxyguanosine-5'-diphosphate; deoxyguanosine-diphosphate

KEGG C00361; MetaCyc DGDP; ChEBI 58595; BiGG dgdp

Formed in:
- Pyruvate + dGTP <=> Phosphoenolpyruvate + H+ + dGDP (rxn01354, EC 2.7.1.40)
- dGTP + Uridine <=> H+ + UMP + dGDP (rxn01370, EC 2.7.1.48)
- ATP + dGMP <=> ADP + dGDP (rxn01509, EC 2.7.4.12, 2.7.4.8)
- dGTP + Cytidine <=> CMP + H+ + dGDP (rxn01510, EC 2.7.1.48)
- GDP + trdrd <=> H2O + dGDP + trdox (rxn05233, EC 1.17.4.1)
- GDP + glutaredoxin (reduced) <=> H2O + dGDP + glutaredoxin (oxidized) (rxn09232)
- H2O + dGTP => Phosphate + H+ + dGDP (rxn09516, EC 3.6.1.15)
- dGDP [inside] <=> dGDP [outside] (rxn09818)
- NAD + dGTP <=> NADP + H+ + dGDP (rxn10058, EC 2.7.1.23)
- Adenosine + dGTP <=> AMP + H+ + dGDP (rxn10769)
- GDP + thioredoxin-dithiol <=> H2O + dGDP + trdox (rxn13079)
- GDP + Reduced-NrdH-Proteins <=> H2O + dGDP + Oxidized-NrdH-Proteins (rxn26476, EC 1.17.4.-)
- H+ [outside] + dGDP [outside] <=> H+ [inside] + dGDP [inside] (rxn29861)
- dGTP [outside] + dGDP [inside] <=> dGTP [inside] + dGDP [outside] (rxn34496)
- dGTP + Deoxycytidine <=> H+ + dCMP + dGDP (rxn36684, EC 2.7.1.74)
- dGTP + phytolmonophosphate <=> dGDP + Phytyl diphosphate (rxn37297, EC 2.7.4.-)
- ATP + Deoxycytidine => H+ + dCMP + dGDP (rxn38868, EC 2.7.1.74)
- H2O + ATP => Phosphate + H+ + dGDP (rxn38903, EC 3.6.1.15)
- ATP + phytolmonophosphate => dGDP + Phytyl diphosphate (rxn38974, EC 2.7.4.-)
- H+ + dGTP + Deoxyribonucleotide <=> dGDP + 2'-Deoxyribonucleoside diphosphate (rxn55200)
- GTP + dGMP <=> GDP + dGDP (rxn55202)
- dGTP + dGMP <=> 2 dGDP (rxn55203)
- dGTP + dTMP <=> dGDP + dTDP (rxn55204)
- dGMP + TTP <=> dGDP + dTDP (rxn55205)
Consumed in:
- ATP + dGDP <=> ADP + dGTP (rxn01353, EC 2.7.4.6)
- H2O + dGDP => Phosphate + H+ + dGMP (rxn09517, EC 3.6.1.6)
- H2O + dGDP + Ox-Thioredoxin <=> GDP + Red-Thioredoxin (rxn19771, EC 1.17.4.1)
- H+ + dGDP => Pyruvate + dGTP (rxn42657)